Curated chemical-gene interactions, Comparative Toxicogenomics Database
Organism: Rattus norvegicus

The compound results in increased expression of mRNA:
- Acad10, Acad9, Acot2, Acox1, Acss2, Amy2a3, Apoc3, Apol2, Atp5f1a, Atp5f1b, Atp5f1c, Bad, Bak1, Bax, Bcs1l, Casp2, Casp9, Cited4, Cox15, Cox17, Cox18, Cox5a, Cpt1b, Cpt2, Cybrd1, Cyp26c1, Cyp27b1, Cyp2d3, Cyp4f17, Cyp4f18, Cyp7a1, Dapk3, Daxx, Dedd, Dffa, Dhodh, Dlst, Echs1, Gstm1, Gstp1, Gstt2, Gstt3, Hykk, Idh3g, Il19, Lsmem1, Magel2, Ndufa9, Ndufab1, Ndufb10, Ndufb7, Nrf1, Ntn5, Ogdh, Or52d13, Pdcd11, Pdcd7, Phf24, Sdha, Serpinc1, Sh3glb1, Shank1, Sstr3, Tfam, Tmprss4, Uqcrc1, Uqcrq (PMID 30316929)
- Cyp19a1, Foxl2, Fst, Sox9 (PMID 30599193)
- Aif1 (PMID 31368502)
- Esr1 (PMID 30099065)

The compound results in decreased expression of mRNA:
- Acbd3, Dap, Acsl5, C14h4orf36, Aqp1, Atp5mc2, Bcl2l1, Casp1, Casp4, Ccl21, Cox16, Cox6b2, Cox7a2, Cpxm2, Cstl1, Cyp21a1, Cyp24a1, Cyp2b3, Cyp4a3, Cyp4f40, Dnajc15, Fam180a, Frzb, Garin1a, Garin3, Gsta2, Gsta5, Gstt4, Hadha, Hmgcs2, Hsd17b10, Hsd3b5, Hsdl2, Idh2, Iqcf6, Krt18, Mcc, Medag, Ndufa11, Ndufa3, Ndufs2, Ogdh, Pdcd6ip, Polm, Prss37, Retn, Sult1a1, Sult2a2, Tex46, Tp53, Tspo, UGT1A6, Ugt2a3, Upk1b, Uqcrfs1, Vdac1, Wfdc21 (PMID 30316929)
- Ahr, Esr1, Esrra (PMID 15458797)
- Esr2 (PMID 30099065)

The compound results in increased expression of protein:
- Aif1, Hdac1, Hdac2, Rela (PMID 31368502)
- Ahr, Bak1, Bax (PMID 30099065)

The compound affects the expression of protein:
- Grin1, Grin2a, Slc1a2, Slc7a11 (PMID 31368502)
- Esr2, Gper1 (PMID 30099065)

The compound affects the expression of mRNA:
- Aco2, Adprhl1, Dlx3, Ndufv3, Uqcr11 (PMID 30316929)

The compound results in increased activity of protein:
- Casp3, Casp9 (PMID 30099065)

The compound affects the localization of protein:
- Ar (PMID 30099065)

The compound results in decreased expression of protein:
- Esr1 (PMID 30099065)

The compound results in decreased activity of protein:
- Hsd3b2 (PMID 37217011)

Interactions in context:
- the compound results in increased expression of and results in increased activity of CASP3 protein (PMID 31368502)
- 4-(2-phenyl-5,7-bis(trifluoromethyl)pyrazolo(1,5-a)pyrimidin-3-yl)phenol inhibits the reaction [the compound results in increased expression of FOXL2 mRNA] (PMID 30599193)
- 4-(2-phenyl-5,7-bis(trifluoromethyl)pyrazolo(1,5-a)pyrimidin-3-yl)phenol inhibits the reaction [the compound results in increased expression of SOX9 mRNA] (PMID 30599193)

Effects on cell and tissue processes:
- the compound results in increased apoptotic DNA fragmentation, in Frontal Lobe (PMID 30099065)
- N,N,N',N'-tetrakis(2-pyridylmethyl)ethylenediamine inhibits the reaction [the compound results in increased cell death], in Thymocytes, Cells, Cultured (PMID 30391638)
- the compound promotes the reaction [Hydrogen Peroxide results in increased cell death], in Thymocytes, Cells, Cultured (PMID 30391638)
- the compound results in increased cell death, in Thymocytes, Cells, Cultured (PMID 30391638)
- Quercetin inhibits the reaction [the compound results in increased cell death], in Thymocytes, Cells, Cultured (PMID 30391638)
- the compound results in decreased female germ-line stem cell population maintenance, in Ovary, Oogonial Stem Cells (PMID 30599193)
- the compound results in decreased memory, in Brain (PMID 31368502)
- the compound results in increased positive regulation of apoptotic process, in Brain (PMID 31368502)
- the compound results in increased positive regulation of germ cell proliferation, in Ovary, Oogonial Stem Cells (PMID 30599193)
- the compound results in decreased primary follicle stage, in Ovarian Follicle (PMID 30599193)
- the compound affects regulation of glutamate secretion, neurotransmission, in Brain (PMID 31368502)
- the compound affects response to oxidative stress, in Brain (PMID 31368502)
- the compound results in decreased testosterone biosynthetic process, in Serum (PMID 30316929)
- the compound results in decreased testosterone biosynthetic process, in Blood (PMID 30099065)
- the compound results in increased zinc ion import across plasma membrane, in Thymocytes, Cells, Cultured (PMID 30391638)

Compound: oxybenzone (MeSH C005290)
